iEK1008: Urea Cycle
Organism: Mycobacterium tuberculosis H37Rv
5 reactions and 4 genes.

reaction | equation | compartment | EC | gene rule | PMID
ACGS: N-acetylglutamate synthase | Acetyl-CoA + L-Glutamate → N-Acetyl-L-glutamate + CoA + H+ | cytosol | 2.3.1.1 | argA [Rv2747] | -
GLU5K: Glutamate 5-kinase | ATP + L-Glutamate → ADP + L-Glutamate 5-phosphate | cytosol | 2.7.2.11 | proB [Rv2439c] | -
G5SD: Glutamate-5-semialdehyde dehydrogenase | L-Glutamate 5-phosphate + H+ + NADPH → L-Glutamate 5-semialdehyde + NADP+ + Phosphate | cytosol | 1.2.1.41 | proA [Rv2427c] | -
G5SD2: Glutamate 5 semialdehyde dehydrogenase | L-Glutamate 5-phosphate + H+ + NADH → L-Glutamate 5-semialdehyde + NAD+ + Phosphate | cytosol | 1.2.1.41 | proA [Rv2427c] | -
SPMS: Spermidine synthase | S-Adenosylmethioninamine + Putrescine → 5-Methylthioadenosine + H+ + Spermidine | cytosol | 2.5.1.16 | speE [Rv2601] | -